4-(5-benzo(1,3)dioxol-5-yl-4-pyridin-2-yl-1H-imidazol-2-yl)benzamide (part 29 of 119)
Homo sapiens, Comparative Toxicogenomics Database, MeSH C459179

- [NOG protein co-treated with Panobinostat co-treated with dorsomorphin co-treated with 4-(5-benzo(1,3)dioxol-5-yl-4-pyridin-2-yl-1H-imidazol-2-yl)benzamide] results in increased expression of EBF1 mRNA (PMID 27188386)
- [NOG protein co-treated with p-Chloromercuribenzoic Acid co-treated with dorsomorphin co-treated with 4-(5-benzo(1,3)dioxol-5-yl-4-pyridin-2-yl-1H-imidazol-2-yl)benzamide] results in decreased expression of EBF1 mRNA (PMID 27188386)
- [NOG protein co-treated with trichostatin A co-treated with dorsomorphin co-treated with 4-(5-benzo(1,3)dioxol-5-yl-4-pyridin-2-yl-1H-imidazol-2-yl)benzamide] results in increased expression of EBF1 mRNA (PMID 27188386)
- [NOG protein co-treated with Valproic Acid co-treated with dorsomorphin co-treated with 4-(5-benzo(1,3)dioxol-5-yl-4-pyridin-2-yl-1H-imidazol-2-yl)benzamide] results in increased expression of EBF1 mRNA (PMID 27188386)
- [NOG protein co-treated with Vorinostat co-treated with dorsomorphin co-treated with 4-(5-benzo(1,3)dioxol-5-yl-4-pyridin-2-yl-1H-imidazol-2-yl)benzamide] results in increased expression of EBF1 mRNA (PMID 27188386)
- [LDN 193189 co-treated with 4-(5-benzo(1,3)dioxol-5-yl-4-pyridin-2-yl-1H-imidazol-2-yl)benzamide co-treated with EGF protein co-treated with FGF2 protein] results in increased expression of EBF3 mRNA (PMID 34480604)
- [NOG protein co-treated with entinostat co-treated with dorsomorphin co-treated with 4-(5-benzo(1,3)dioxol-5-yl-4-pyridin-2-yl-1H-imidazol-2-yl)benzamide] results in increased expression of EBI3 mRNA (PMID 27188386)
- [NOG protein co-treated with Panobinostat co-treated with dorsomorphin co-treated with 4-(5-benzo(1,3)dioxol-5-yl-4-pyridin-2-yl-1H-imidazol-2-yl)benzamide] results in increased expression of EBI3 mRNA (PMID 27188386)
- [NOG protein co-treated with Phenylmercuric Acetate co-treated with dorsomorphin co-treated with 4-(5-benzo(1,3)dioxol-5-yl-4-pyridin-2-yl-1H-imidazol-2-yl)benzamide] results in increased expression of EBI3 mRNA (PMID 27188386)
- [LDN 193189 co-treated with 4-(5-benzo(1,3)dioxol-5-yl-4-pyridin-2-yl-1H-imidazol-2-yl)benzamide co-treated with FGF2 protein] results in decreased expression of EBNA1BP2 protein (PMID 37664457)
- [NOG protein co-treated with Valproic Acid co-treated with dorsomorphin co-treated with 4-(5-benzo(1,3)dioxol-5-yl-4-pyridin-2-yl-1H-imidazol-2-yl)benzamide] results in increased expression of EBNA1BP2 mRNA (PMID 27188386)
- [LDN 193189 co-treated with 4-(5-benzo(1,3)dioxol-5-yl-4-pyridin-2-yl-1H-imidazol-2-yl)benzamide co-treated with FGF2 protein] results in decreased expression of EBP protein (PMID 37664457)
- [NOG protein co-treated with Phenylmercuric Acetate co-treated with dorsomorphin co-treated with 4-(5-benzo(1,3)dioxol-5-yl-4-pyridin-2-yl-1H-imidazol-2-yl)benzamide] results in increased expression of ECE1 mRNA (PMID 27188386)
- [NOG protein co-treated with Valproic Acid co-treated with dorsomorphin co-treated with 4-(5-benzo(1,3)dioxol-5-yl-4-pyridin-2-yl-1H-imidazol-2-yl)benzamide] results in increased expression of ECE1 mRNA (PMID 27188386)
- [NOG protein co-treated with Valproic Acid co-treated with dorsomorphin co-treated with 4-(5-benzo(1,3)dioxol-5-yl-4-pyridin-2-yl-1H-imidazol-2-yl)benzamide] results in increased expression of ECE2 mRNA (PMID 27188386)
- [NOG protein co-treated with Phenylmercuric Acetate co-treated with dorsomorphin co-treated with 4-(5-benzo(1,3)dioxol-5-yl-4-pyridin-2-yl-1H-imidazol-2-yl)benzamide] results in decreased expression of ECHDC2 mRNA (PMID 27188386)
- [NOG protein co-treated with Phenylmercuric Acetate co-treated with dorsomorphin co-treated with 4-(5-benzo(1,3)dioxol-5-yl-4-pyridin-2-yl-1H-imidazol-2-yl)benzamide] results in decreased expression of ECHDC3 mRNA (PMID 27188386)
- [LDN 193189 co-treated with 4-(5-benzo(1,3)dioxol-5-yl-4-pyridin-2-yl-1H-imidazol-2-yl)benzamide co-treated with FGF2 protein] results in increased expression of ECHS1 protein (PMID 37664457)
- [LDN 193189 co-treated with 4-(5-benzo(1,3)dioxol-5-yl-4-pyridin-2-yl-1H-imidazol-2-yl)benzamide co-treated with FGF2 protein] results in increased expression of ECI1 protein (PMID 37664457)
- [NOG protein co-treated with entinostat co-treated with dorsomorphin co-treated with 4-(5-benzo(1,3)dioxol-5-yl-4-pyridin-2-yl-1H-imidazol-2-yl)benzamide] results in increased expression of ECI2 mRNA (PMID 27188386)
- [NOG protein co-treated with trichostatin A co-treated with dorsomorphin co-treated with 4-(5-benzo(1,3)dioxol-5-yl-4-pyridin-2-yl-1H-imidazol-2-yl)benzamide] results in increased expression of ECI2 mRNA (PMID 27188386)
- [NOG protein co-treated with Valproic Acid co-treated with dorsomorphin co-treated with 4-(5-benzo(1,3)dioxol-5-yl-4-pyridin-2-yl-1H-imidazol-2-yl)benzamide] results in increased expression of ECI2 mRNA (PMID 27188386)
- [LDN 193189 co-treated with 4-(5-benzo(1,3)dioxol-5-yl-4-pyridin-2-yl-1H-imidazol-2-yl)benzamide co-treated with FGF2 protein] results in decreased expression of ECPAS protein (PMID 37664457)
- [NOG protein co-treated with entinostat co-treated with dorsomorphin co-treated with 4-(5-benzo(1,3)dioxol-5-yl-4-pyridin-2-yl-1H-imidazol-2-yl)benzamide] results in decreased expression of ECPAS mRNA (PMID 27188386)
- [NOG protein co-treated with Panobinostat co-treated with dorsomorphin co-treated with 4-(5-benzo(1,3)dioxol-5-yl-4-pyridin-2-yl-1H-imidazol-2-yl)benzamide] results in decreased expression of ECPAS mRNA (PMID 27188386)
- [NOG protein co-treated with Phenylmercuric Acetate co-treated with dorsomorphin co-treated with 4-(5-benzo(1,3)dioxol-5-yl-4-pyridin-2-yl-1H-imidazol-2-yl)benzamide] results in decreased expression of ECPAS mRNA (PMID 27188386)
- [NOG protein co-treated with Valproic Acid co-treated with dorsomorphin co-treated with 4-(5-benzo(1,3)dioxol-5-yl-4-pyridin-2-yl-1H-imidazol-2-yl)benzamide] results in decreased expression of ECPAS mRNA (PMID 27188386)
- [NOG protein co-treated with entinostat co-treated with dorsomorphin co-treated with 4-(5-benzo(1,3)dioxol-5-yl-4-pyridin-2-yl-1H-imidazol-2-yl)benzamide] results in increased expression of ECRG4 mRNA (PMID 27188386)
- [NOG protein co-treated with Valproic Acid co-treated with dorsomorphin co-treated with 4-(5-benzo(1,3)dioxol-5-yl-4-pyridin-2-yl-1H-imidazol-2-yl)benzamide] results in increased expression of ECRG4 mRNA (PMID 27188386)
- [LDN 193189 co-treated with 4-(5-benzo(1,3)dioxol-5-yl-4-pyridin-2-yl-1H-imidazol-2-yl)benzamide co-treated with EGF protein co-treated with FGF2 protein] results in decreased expression of ECSCR mRNA (PMID 34480604)
- [NOG protein co-treated with trichostatin A co-treated with dorsomorphin co-treated with 4-(5-benzo(1,3)dioxol-5-yl-4-pyridin-2-yl-1H-imidazol-2-yl)benzamide] results in decreased expression of ECT2 mRNA (PMID 27188386)
- [NOG protein co-treated with Valproic Acid co-treated with dorsomorphin co-treated with 4-(5-benzo(1,3)dioxol-5-yl-4-pyridin-2-yl-1H-imidazol-2-yl)benzamide] results in increased expression of EDA mRNA (PMID 27188386)
- [NOG protein co-treated with Phenylmercuric Acetate co-treated with dorsomorphin co-treated with 4-(5-benzo(1,3)dioxol-5-yl-4-pyridin-2-yl-1H-imidazol-2-yl)benzamide] results in increased expression of EDIL3 mRNA (PMID 27188386)
- [NOG protein co-treated with Valproic Acid co-treated with dorsomorphin co-treated with 4-(5-benzo(1,3)dioxol-5-yl-4-pyridin-2-yl-1H-imidazol-2-yl)benzamide] results in increased expression of EDIL3 mRNA (PMID 27188386)
- [NOG protein co-treated with belinostat co-treated with dorsomorphin co-treated with 4-(5-benzo(1,3)dioxol-5-yl-4-pyridin-2-yl-1H-imidazol-2-yl)benzamide] results in increased expression of EDN1 mRNA (PMID 27188386)
- [NOG protein co-treated with entinostat co-treated with dorsomorphin co-treated with 4-(5-benzo(1,3)dioxol-5-yl-4-pyridin-2-yl-1H-imidazol-2-yl)benzamide] results in increased expression of EDN1 mRNA (PMID 27188386)
- [NOG protein co-treated with mercuric bromide co-treated with dorsomorphin co-treated with 4-(5-benzo(1,3)dioxol-5-yl-4-pyridin-2-yl-1H-imidazol-2-yl)benzamide] results in increased expression of EDN1 mRNA (PMID 27188386)
- [NOG protein co-treated with Panobinostat co-treated with dorsomorphin co-treated with 4-(5-benzo(1,3)dioxol-5-yl-4-pyridin-2-yl-1H-imidazol-2-yl)benzamide] results in increased expression of EDN1 mRNA (PMID 27188386)
- [NOG protein co-treated with Phenylmercuric Acetate co-treated with dorsomorphin co-treated with 4-(5-benzo(1,3)dioxol-5-yl-4-pyridin-2-yl-1H-imidazol-2-yl)benzamide] results in increased expression of EDN1 mRNA (PMID 27188386)
- [NOG protein co-treated with trichostatin A co-treated with dorsomorphin co-treated with 4-(5-benzo(1,3)dioxol-5-yl-4-pyridin-2-yl-1H-imidazol-2-yl)benzamide] results in increased expression of EDN1 mRNA (PMID 27188386)
- [NOG protein co-treated with Valproic Acid co-treated with dorsomorphin co-treated with 4-(5-benzo(1,3)dioxol-5-yl-4-pyridin-2-yl-1H-imidazol-2-yl)benzamide] results in increased expression of EDN3 mRNA (PMID 27188386)
- [NOG protein co-treated with belinostat co-treated with dorsomorphin co-treated with 4-(5-benzo(1,3)dioxol-5-yl-4-pyridin-2-yl-1H-imidazol-2-yl)benzamide] results in increased expression of EDNRA mRNA (PMID 27188386)
- [NOG protein co-treated with Panobinostat co-treated with dorsomorphin co-treated with 4-(5-benzo(1,3)dioxol-5-yl-4-pyridin-2-yl-1H-imidazol-2-yl)benzamide] results in increased expression of EDNRA mRNA (PMID 27188386)
- [NOG protein co-treated with Phenylmercuric Acetate co-treated with dorsomorphin co-treated with 4-(5-benzo(1,3)dioxol-5-yl-4-pyridin-2-yl-1H-imidazol-2-yl)benzamide] results in increased expression of EDNRA mRNA (PMID 27188386)
- [NOG protein co-treated with trichostatin A co-treated with dorsomorphin co-treated with 4-(5-benzo(1,3)dioxol-5-yl-4-pyridin-2-yl-1H-imidazol-2-yl)benzamide] results in increased expression of EDNRA mRNA (PMID 27188386)
- [NOG protein co-treated with Valproic Acid co-treated with dorsomorphin co-treated with 4-(5-benzo(1,3)dioxol-5-yl-4-pyridin-2-yl-1H-imidazol-2-yl)benzamide] results in increased expression of EDNRA mRNA (PMID 27188386)
- [NOG protein co-treated with Vorinostat co-treated with dorsomorphin co-treated with 4-(5-benzo(1,3)dioxol-5-yl-4-pyridin-2-yl-1H-imidazol-2-yl)benzamide] results in increased expression of EDNRA mRNA (PMID 27188386)
- [NOG protein co-treated with belinostat co-treated with dorsomorphin co-treated with 4-(5-benzo(1,3)dioxol-5-yl-4-pyridin-2-yl-1H-imidazol-2-yl)benzamide] results in increased expression of EDNRB mRNA (PMID 27188386)
- [NOG protein co-treated with entinostat co-treated with dorsomorphin co-treated with 4-(5-benzo(1,3)dioxol-5-yl-4-pyridin-2-yl-1H-imidazol-2-yl)benzamide] results in increased expression of EDNRB mRNA (PMID 27188386)
- [NOG protein co-treated with Panobinostat co-treated with dorsomorphin co-treated with 4-(5-benzo(1,3)dioxol-5-yl-4-pyridin-2-yl-1H-imidazol-2-yl)benzamide] results in increased expression of EDNRB mRNA (PMID 27188386)
- [NOG protein co-treated with Phenylmercuric Acetate co-treated with dorsomorphin co-treated with 4-(5-benzo(1,3)dioxol-5-yl-4-pyridin-2-yl-1H-imidazol-2-yl)benzamide] results in increased expression of EDNRB mRNA (PMID 27188386)
- [NOG protein co-treated with trichostatin A co-treated with dorsomorphin co-treated with 4-(5-benzo(1,3)dioxol-5-yl-4-pyridin-2-yl-1H-imidazol-2-yl)benzamide] results in increased expression of EDNRB mRNA (PMID 27188386)
- [NOG protein co-treated with Valproic Acid co-treated with dorsomorphin co-treated with 4-(5-benzo(1,3)dioxol-5-yl-4-pyridin-2-yl-1H-imidazol-2-yl)benzamide] results in increased expression of EDNRB mRNA (PMID 27188386)
- [NOG protein co-treated with Vorinostat co-treated with dorsomorphin co-treated with 4-(5-benzo(1,3)dioxol-5-yl-4-pyridin-2-yl-1H-imidazol-2-yl)benzamide] results in increased expression of EDNRB mRNA (PMID 27188386)
- [NOG protein co-treated with Valproic Acid co-treated with dorsomorphin co-treated with 4-(5-benzo(1,3)dioxol-5-yl-4-pyridin-2-yl-1H-imidazol-2-yl)benzamide] results in increased expression of EEA1 mRNA (PMID 27188386)
- [NOG protein co-treated with Valproic Acid co-treated with dorsomorphin co-treated with 4-(5-benzo(1,3)dioxol-5-yl-4-pyridin-2-yl-1H-imidazol-2-yl)benzamide] results in increased expression of EED mRNA (PMID 27188386)
- [NOG protein co-treated with Valproic Acid co-treated with dorsomorphin co-treated with 4-(5-benzo(1,3)dioxol-5-yl-4-pyridin-2-yl-1H-imidazol-2-yl)benzamide] results in decreased expression of EEF1A1 mRNA (PMID 27188386)
- [NOG protein co-treated with entinostat co-treated with dorsomorphin co-treated with 4-(5-benzo(1,3)dioxol-5-yl-4-pyridin-2-yl-1H-imidazol-2-yl)benzamide] results in increased expression of EEF1A2 mRNA (PMID 27188386)
- [NOG protein co-treated with Valproic Acid co-treated with dorsomorphin co-treated with 4-(5-benzo(1,3)dioxol-5-yl-4-pyridin-2-yl-1H-imidazol-2-yl)benzamide] results in increased expression of EEF1A2 mRNA (PMID 27188386)
- [NOG protein co-treated with mercuric bromide co-treated with dorsomorphin co-treated with 4-(5-benzo(1,3)dioxol-5-yl-4-pyridin-2-yl-1H-imidazol-2-yl)benzamide] results in decreased expression of EEF1AKMT2 mRNA (PMID 27188386)
- [NOG protein co-treated with p-Chloromercuribenzoic Acid co-treated with dorsomorphin co-treated with 4-(5-benzo(1,3)dioxol-5-yl-4-pyridin-2-yl-1H-imidazol-2-yl)benzamide] results in decreased expression of EEF1AKMT2 mRNA (PMID 27188386)
- [NOG protein co-treated with Phenylmercuric Acetate co-treated with dorsomorphin co-treated with 4-(5-benzo(1,3)dioxol-5-yl-4-pyridin-2-yl-1H-imidazol-2-yl)benzamide] results in decreased expression of EEF1AKMT2 mRNA (PMID 27188386)
- [NOG protein co-treated with Valproic Acid co-treated with dorsomorphin co-treated with 4-(5-benzo(1,3)dioxol-5-yl-4-pyridin-2-yl-1H-imidazol-2-yl)benzamide] results in decreased expression of EEF1AKMT2 mRNA (PMID 27188386)
- [NOG protein co-treated with p-Chloromercuribenzoic Acid co-treated with dorsomorphin co-treated with 4-(5-benzo(1,3)dioxol-5-yl-4-pyridin-2-yl-1H-imidazol-2-yl)benzamide] results in decreased expression of EEF1AKMT3 mRNA (PMID 27188386)
- [LDN 193189 co-treated with 4-(5-benzo(1,3)dioxol-5-yl-4-pyridin-2-yl-1H-imidazol-2-yl)benzamide co-treated with FGF2 protein] results in decreased expression of EEF1B2 protein (PMID 37664457)
- [LDN 193189 co-treated with 4-(5-benzo(1,3)dioxol-5-yl-4-pyridin-2-yl-1H-imidazol-2-yl)benzamide co-treated with FGF2 protein] results in decreased expression of EEF1E1 protein (PMID 37664457)
- [LDN 193189 co-treated with 4-(5-benzo(1,3)dioxol-5-yl-4-pyridin-2-yl-1H-imidazol-2-yl)benzamide co-treated with FGF2 protein] results in decreased expression of EEF2 protein (PMID 37664457)
- [NOG protein co-treated with trichostatin A co-treated with dorsomorphin co-treated with 4-(5-benzo(1,3)dioxol-5-yl-4-pyridin-2-yl-1H-imidazol-2-yl)benzamide] results in increased expression of EEF2K mRNA (PMID 27188386)
- [NOG protein co-treated with Valproic Acid co-treated with dorsomorphin co-treated with 4-(5-benzo(1,3)dioxol-5-yl-4-pyridin-2-yl-1H-imidazol-2-yl)benzamide] results in increased expression of EEF2K mRNA (PMID 27188386)
- [NOG protein co-treated with Phenylmercuric Acetate co-treated with dorsomorphin co-treated with 4-(5-benzo(1,3)dioxol-5-yl-4-pyridin-2-yl-1H-imidazol-2-yl)benzamide] results in increased expression of EFCAB14 mRNA (PMID 27188386)
- [NOG protein co-treated with p-Chloromercuribenzoic Acid co-treated with dorsomorphin co-treated with 4-(5-benzo(1,3)dioxol-5-yl-4-pyridin-2-yl-1H-imidazol-2-yl)benzamide] results in increased expression of EFCAB6 mRNA (PMID 27188386)
- [NOG protein co-treated with Phenylmercuric Acetate co-treated with dorsomorphin co-treated with 4-(5-benzo(1,3)dioxol-5-yl-4-pyridin-2-yl-1H-imidazol-2-yl)benzamide] results in increased expression of EFEMP1 mRNA (PMID 27188386)
- [NOG protein co-treated with Valproic Acid co-treated with dorsomorphin co-treated with 4-(5-benzo(1,3)dioxol-5-yl-4-pyridin-2-yl-1H-imidazol-2-yl)benzamide] results in increased expression of EFEMP1 mRNA (PMID 27188386)
- [NOG protein co-treated with Valproic Acid co-treated with dorsomorphin co-treated with 4-(5-benzo(1,3)dioxol-5-yl-4-pyridin-2-yl-1H-imidazol-2-yl)benzamide] results in decreased expression of EFEMP2 mRNA (PMID 27188386)
- [NOG protein co-treated with entinostat co-treated with dorsomorphin co-treated with 4-(5-benzo(1,3)dioxol-5-yl-4-pyridin-2-yl-1H-imidazol-2-yl)benzamide] results in decreased expression of EFHB mRNA (PMID 27188386)
- [NOG protein co-treated with p-Chloromercuribenzoic Acid co-treated with dorsomorphin co-treated with 4-(5-benzo(1,3)dioxol-5-yl-4-pyridin-2-yl-1H-imidazol-2-yl)benzamide] results in increased expression of EFHB mRNA (PMID 27188386)
- [NOG protein co-treated with trichostatin A co-treated with dorsomorphin co-treated with 4-(5-benzo(1,3)dioxol-5-yl-4-pyridin-2-yl-1H-imidazol-2-yl)benzamide] results in decreased expression of EFHC1 mRNA (PMID 27188386)
- [NOG protein co-treated with mercuric bromide co-treated with dorsomorphin co-treated with 4-(5-benzo(1,3)dioxol-5-yl-4-pyridin-2-yl-1H-imidazol-2-yl)benzamide] results in decreased expression of EFHC2 mRNA (PMID 27188386)
- [NOG protein co-treated with Phenylmercuric Acetate co-treated with dorsomorphin co-treated with 4-(5-benzo(1,3)dioxol-5-yl-4-pyridin-2-yl-1H-imidazol-2-yl)benzamide] results in decreased expression of EFHC2 mRNA (PMID 27188386)
- [NOG protein co-treated with Vorinostat co-treated with dorsomorphin co-treated with 4-(5-benzo(1,3)dioxol-5-yl-4-pyridin-2-yl-1H-imidazol-2-yl)benzamide] results in decreased expression of EFHD1 mRNA (PMID 27188386)
- [NOG protein co-treated with belinostat co-treated with dorsomorphin co-treated with 4-(5-benzo(1,3)dioxol-5-yl-4-pyridin-2-yl-1H-imidazol-2-yl)benzamide] results in increased expression of EFNA1 mRNA (PMID 27188386)
- [NOG protein co-treated with entinostat co-treated with dorsomorphin co-treated with 4-(5-benzo(1,3)dioxol-5-yl-4-pyridin-2-yl-1H-imidazol-2-yl)benzamide] results in increased expression of EFNA1 mRNA (PMID 27188386)
- [NOG protein co-treated with mercuric bromide co-treated with dorsomorphin co-treated with 4-(5-benzo(1,3)dioxol-5-yl-4-pyridin-2-yl-1H-imidazol-2-yl)benzamide] results in increased expression of EFNA1 mRNA (PMID 27188386)
- [NOG protein co-treated with Panobinostat co-treated with dorsomorphin co-treated with 4-(5-benzo(1,3)dioxol-5-yl-4-pyridin-2-yl-1H-imidazol-2-yl)benzamide] results in increased expression of EFNA1 mRNA (PMID 27188386)
- [NOG protein co-treated with p-Chloromercuribenzoic Acid co-treated with dorsomorphin co-treated with 4-(5-benzo(1,3)dioxol-5-yl-4-pyridin-2-yl-1H-imidazol-2-yl)benzamide] results in increased expression of EFNA1 mRNA (PMID 27188386)
- [NOG protein co-treated with Phenylmercuric Acetate co-treated with dorsomorphin co-treated with 4-(5-benzo(1,3)dioxol-5-yl-4-pyridin-2-yl-1H-imidazol-2-yl)benzamide] results in increased expression of EFNA1 mRNA (PMID 27188386)
- [NOG protein co-treated with trichostatin A co-treated with dorsomorphin co-treated with 4-(5-benzo(1,3)dioxol-5-yl-4-pyridin-2-yl-1H-imidazol-2-yl)benzamide] results in increased expression of EFNA1 mRNA (PMID 27188386)
- [NOG protein co-treated with Valproic Acid co-treated with dorsomorphin co-treated with 4-(5-benzo(1,3)dioxol-5-yl-4-pyridin-2-yl-1H-imidazol-2-yl)benzamide] results in increased expression of EFNA1 mRNA (PMID 27188386)
- [NOG protein co-treated with Vorinostat co-treated with dorsomorphin co-treated with 4-(5-benzo(1,3)dioxol-5-yl-4-pyridin-2-yl-1H-imidazol-2-yl)benzamide] results in increased expression of EFNA1 mRNA (PMID 27188386)
- [NOG protein co-treated with Valproic Acid co-treated with dorsomorphin co-treated with 4-(5-benzo(1,3)dioxol-5-yl-4-pyridin-2-yl-1H-imidazol-2-yl)benzamide] results in increased expression of EFNA3 mRNA (PMID 27188386)
- [NOG protein co-treated with entinostat co-treated with dorsomorphin co-treated with 4-(5-benzo(1,3)dioxol-5-yl-4-pyridin-2-yl-1H-imidazol-2-yl)benzamide] results in decreased expression of EFNA5 mRNA (PMID 27188386)
- [NOG protein co-treated with Panobinostat co-treated with dorsomorphin co-treated with 4-(5-benzo(1,3)dioxol-5-yl-4-pyridin-2-yl-1H-imidazol-2-yl)benzamide] results in decreased expression of EFNA5 mRNA (PMID 27188386)
- [NOG protein co-treated with Phenylmercuric Acetate co-treated with dorsomorphin co-treated with 4-(5-benzo(1,3)dioxol-5-yl-4-pyridin-2-yl-1H-imidazol-2-yl)benzamide] results in decreased expression of EFNA5 mRNA (PMID 27188386)
- [NOG protein co-treated with trichostatin A co-treated with dorsomorphin co-treated with 4-(5-benzo(1,3)dioxol-5-yl-4-pyridin-2-yl-1H-imidazol-2-yl)benzamide] results in decreased expression of EFNA5 mRNA (PMID 27188386)
- [NOG protein co-treated with Valproic Acid co-treated with dorsomorphin co-treated with 4-(5-benzo(1,3)dioxol-5-yl-4-pyridin-2-yl-1H-imidazol-2-yl)benzamide] results in decreased expression of EFNA5 mRNA (PMID 27188386)
- [LDN 193189 co-treated with 4-(5-benzo(1,3)dioxol-5-yl-4-pyridin-2-yl-1H-imidazol-2-yl)benzamide co-treated with FGF2 protein] results in increased expression of EFNB1 protein (PMID 37664457)
- [NOG protein co-treated with entinostat co-treated with dorsomorphin co-treated with 4-(5-benzo(1,3)dioxol-5-yl-4-pyridin-2-yl-1H-imidazol-2-yl)benzamide] results in decreased expression of EFNB2 mRNA (PMID 27188386)
- [NOG protein co-treated with Phenylmercuric Acetate co-treated with dorsomorphin co-treated with 4-(5-benzo(1,3)dioxol-5-yl-4-pyridin-2-yl-1H-imidazol-2-yl)benzamide] results in decreased expression of EFR3B mRNA (PMID 27188386)
- [NOG protein co-treated with Valproic Acid co-treated with dorsomorphin co-treated with 4-(5-benzo(1,3)dioxol-5-yl-4-pyridin-2-yl-1H-imidazol-2-yl)benzamide] results in decreased expression of EFR3B mRNA (PMID 27188386)
- [NOG protein co-treated with Vorinostat co-treated with dorsomorphin co-treated with 4-(5-benzo(1,3)dioxol-5-yl-4-pyridin-2-yl-1H-imidazol-2-yl)benzamide] results in decreased expression of EFR3B mRNA (PMID 27188386)
- [NOG protein co-treated with Phenylmercuric Acetate co-treated with dorsomorphin co-treated with 4-(5-benzo(1,3)dioxol-5-yl-4-pyridin-2-yl-1H-imidazol-2-yl)benzamide] results in decreased expression of EFS mRNA (PMID 27188386)
- [NOG protein co-treated with Valproic Acid co-treated with dorsomorphin co-treated with 4-(5-benzo(1,3)dioxol-5-yl-4-pyridin-2-yl-1H-imidazol-2-yl)benzamide] results in decreased expression of EFS mRNA (PMID 27188386)
- 4-(5-benzo(1,3)dioxol-5-yl-4-pyridin-2-yl-1H-imidazol-2-yl)benzamide inhibits the reaction [EGF promotes the reaction [TGFB1 results in decreased susceptibility to Cisplatin]] (PMID 21613822)
- 4-(5-benzo(1,3)dioxol-5-yl-4-pyridin-2-yl-1H-imidazol-2-yl)benzamide inhibits the reaction [EGF promotes the reaction [TGFB1 results in decreased susceptibility to Gemcitabine]] (PMID 21613822)
- [LDN 193189 co-treated with 4-(5-benzo(1,3)dioxol-5-yl-4-pyridin-2-yl-1H-imidazol-2-yl)benzamide co-treated with EGF protein co-treated with FGF2 protein] results in decreased expression of ESRG mRNA (PMID 34480604)
- [LDN 193189 co-treated with 4-(5-benzo(1,3)dioxol-5-yl-4-pyridin-2-yl-1H-imidazol-2-yl)benzamide co-treated with EGF protein co-treated with FGF2 protein] results in decreased expression of FAH mRNA (PMID 34480604)
- [LDN 193189 co-treated with 4-(5-benzo(1,3)dioxol-5-yl-4-pyridin-2-yl-1H-imidazol-2-yl)benzamide co-treated with EGF protein co-treated with FGF2 protein] results in decreased expression of FLT1 mRNA (PMID 34480604)
- [LDN 193189 co-treated with 4-(5-benzo(1,3)dioxol-5-yl-4-pyridin-2-yl-1H-imidazol-2-yl)benzamide co-treated with EGF protein co-treated with FGF2 protein] results in decreased expression of GCLC mRNA (PMID 34480604)
- [LDN 193189 co-treated with 4-(5-benzo(1,3)dioxol-5-yl-4-pyridin-2-yl-1H-imidazol-2-yl)benzamide co-treated with EGF protein co-treated with FGF2 protein] results in decreased expression of GSTO1 mRNA (PMID 34480604)
- [LDN 193189 co-treated with 4-(5-benzo(1,3)dioxol-5-yl-4-pyridin-2-yl-1H-imidazol-2-yl)benzamide co-treated with EGF protein co-treated with FGF2 protein] results in decreased expression of GSTP1 mRNA (PMID 34480604)
- [LDN 193189 co-treated with 4-(5-benzo(1,3)dioxol-5-yl-4-pyridin-2-yl-1H-imidazol-2-yl)benzamide co-treated with EGF protein co-treated with FGF2 protein] results in decreased expression of H2BC14 mRNA (PMID 34480604)
- [LDN 193189 co-treated with 4-(5-benzo(1,3)dioxol-5-yl-4-pyridin-2-yl-1H-imidazol-2-yl)benzamide co-treated with EGF protein co-treated with FGF2 protein] results in decreased expression of HMOX1 mRNA (PMID 34480604)
- [LDN 193189 co-treated with 4-(5-benzo(1,3)dioxol-5-yl-4-pyridin-2-yl-1H-imidazol-2-yl)benzamide co-treated with EGF protein co-treated with FGF2 protein] results in decreased expression of LCK mRNA (PMID 34480604)
- [LDN 193189 co-treated with 4-(5-benzo(1,3)dioxol-5-yl-4-pyridin-2-yl-1H-imidazol-2-yl)benzamide co-treated with EGF protein co-treated with FGF2 protein] results in decreased expression of PLN mRNA (PMID 34480604)
- [LDN 193189 co-treated with 4-(5-benzo(1,3)dioxol-5-yl-4-pyridin-2-yl-1H-imidazol-2-yl)benzamide co-treated with EGF protein co-treated with FGF2 protein] results in decreased expression of POU5F1 mRNA (PMID 34480604)
- [LDN 193189 co-treated with 4-(5-benzo(1,3)dioxol-5-yl-4-pyridin-2-yl-1H-imidazol-2-yl)benzamide co-treated with EGF protein co-treated with FGF2 protein] results in decreased expression of SCARB1 mRNA (PMID 34480604)
- [LDN 193189 co-treated with 4-(5-benzo(1,3)dioxol-5-yl-4-pyridin-2-yl-1H-imidazol-2-yl)benzamide co-treated with EGF protein co-treated with FGF2 protein] results in decreased expression of SERPINA1 mRNA (PMID 34480604)
- [LDN 193189 co-treated with 4-(5-benzo(1,3)dioxol-5-yl-4-pyridin-2-yl-1H-imidazol-2-yl)benzamide co-treated with EGF protein co-treated with FGF2 protein] results in decreased expression of SFRP2 mRNA (PMID 34480604)
- [LDN 193189 co-treated with 4-(5-benzo(1,3)dioxol-5-yl-4-pyridin-2-yl-1H-imidazol-2-yl)benzamide co-treated with EGF protein co-treated with FGF2 protein] results in decreased expression of SPTSSB mRNA (PMID 34480604)
- [LDN 193189 co-treated with 4-(5-benzo(1,3)dioxol-5-yl-4-pyridin-2-yl-1H-imidazol-2-yl)benzamide co-treated with EGF protein co-treated with FGF2 protein] results in decreased expression of TTR mRNA (PMID 34480604)
- [LDN 193189 co-treated with 4-(5-benzo(1,3)dioxol-5-yl-4-pyridin-2-yl-1H-imidazol-2-yl)benzamide co-treated with EGF protein co-treated with FGF2 protein] results in increased expression of EGLN3 mRNA (PMID 34480604)
- [LDN 193189 co-treated with 4-(5-benzo(1,3)dioxol-5-yl-4-pyridin-2-yl-1H-imidazol-2-yl)benzamide co-treated with EGF protein co-treated with FGF2 protein] results in increased expression of ELAVL3 mRNA (PMID 34480604)
- [LDN 193189 co-treated with 4-(5-benzo(1,3)dioxol-5-yl-4-pyridin-2-yl-1H-imidazol-2-yl)benzamide co-treated with EGF protein co-treated with FGF2 protein] results in increased expression of ELAVL4 mRNA (PMID 34480604)
- [LDN 193189 co-treated with 4-(5-benzo(1,3)dioxol-5-yl-4-pyridin-2-yl-1H-imidazol-2-yl)benzamide co-treated with EGF protein co-treated with FGF2 protein] results in increased expression of EMX2 mRNA (PMID 34480604)
- [LDN 193189 co-treated with 4-(5-benzo(1,3)dioxol-5-yl-4-pyridin-2-yl-1H-imidazol-2-yl)benzamide co-treated with EGF protein co-treated with FGF2 protein] results in increased expression of FABP1 mRNA (PMID 34480604)
- [LDN 193189 co-treated with 4-(5-benzo(1,3)dioxol-5-yl-4-pyridin-2-yl-1H-imidazol-2-yl)benzamide co-treated with EGF protein co-treated with FGF2 protein] results in increased expression of FBXO32 mRNA (PMID 34480604)
- [LDN 193189 co-treated with 4-(5-benzo(1,3)dioxol-5-yl-4-pyridin-2-yl-1H-imidazol-2-yl)benzamide co-treated with EGF protein co-treated with FGF2 protein] results in increased expression of FGB mRNA (PMID 34480604)
- [LDN 193189 co-treated with 4-(5-benzo(1,3)dioxol-5-yl-4-pyridin-2-yl-1H-imidazol-2-yl)benzamide co-treated with EGF protein co-treated with FGF2 protein] results in increased expression of FGF7 mRNA (PMID 34480604)
- [LDN 193189 co-treated with 4-(5-benzo(1,3)dioxol-5-yl-4-pyridin-2-yl-1H-imidazol-2-yl)benzamide co-treated with EGF protein co-treated with FGF2 protein] results in increased expression of FGG mRNA (PMID 34480604)
- [LDN 193189 co-treated with 4-(5-benzo(1,3)dioxol-5-yl-4-pyridin-2-yl-1H-imidazol-2-yl)benzamide co-treated with EGF protein co-treated with FGF2 protein] results in increased expression of FLRT3 mRNA (PMID 34480604)
- [LDN 193189 co-treated with 4-(5-benzo(1,3)dioxol-5-yl-4-pyridin-2-yl-1H-imidazol-2-yl)benzamide co-treated with EGF protein co-treated with FGF2 protein] results in increased expression of FOXD3 mRNA (PMID 34480604)
- [LDN 193189 co-treated with 4-(5-benzo(1,3)dioxol-5-yl-4-pyridin-2-yl-1H-imidazol-2-yl)benzamide co-treated with EGF protein co-treated with FGF2 protein] results in increased expression of FOXG1 mRNA (PMID 34480604)
- [LDN 193189 co-treated with 4-(5-benzo(1,3)dioxol-5-yl-4-pyridin-2-yl-1H-imidazol-2-yl)benzamide co-treated with EGF protein co-treated with FGF2 protein] results in increased expression of GADD45A mRNA (PMID 34480604)
- [LDN 193189 co-treated with 4-(5-benzo(1,3)dioxol-5-yl-4-pyridin-2-yl-1H-imidazol-2-yl)benzamide co-treated with EGF protein co-treated with FGF2 protein] results in increased expression of GATA6 mRNA (PMID 34480604)
- [LDN 193189 co-treated with 4-(5-benzo(1,3)dioxol-5-yl-4-pyridin-2-yl-1H-imidazol-2-yl)benzamide co-treated with EGF protein co-treated with FGF2 protein] results in increased expression of GCLM mRNA (PMID 34480604)
- [LDN 193189 co-treated with 4-(5-benzo(1,3)dioxol-5-yl-4-pyridin-2-yl-1H-imidazol-2-yl)benzamide co-treated with EGF protein co-treated with FGF2 protein] results in increased expression of GPR183 mRNA (PMID 34480604)
